# HSD17B4 deficiency in beta-oxidation
KEGG network element N00802, Homo sapiens
Type: Variant

Definition:
Trihydroxycholestanoyl-CoA -- AMACR >> ACOX2 >> HSD17B4*

Steps:
1) Trihydroxycholestanoyl-CoA ((25R)-3alpha, 7alpha, 12alpha-Trihydroxy-5beta-cholestan-26-oyl-CoA) is processed by AMACR, then ACOX2.
2) The mutant HSD17B4* fails to act on the product of ACOX2.

Variants:
* 3295v1 (HSD17B4*)  HSD17B4 deficiency

Metabolites:
* (25R)-3alpha,7alpha,12alpha-Trihydroxy-5beta-cholestan-26-oyl-CoA (C15613)

Genes:
* AMACR; alpha-methylacyl-CoA racemase (GeneID 23600)
* ACOX2; acyl-CoA oxidase 2 (GeneID 8309)
* HSD17B4; hydroxysteroid 17-beta dehydrogenase 4 (GeneID 3295)

Network maps:
* beta-Oxidation in peroxisome (nt06021)

Diseases:
* Peroxisomal beta-oxidation enzyme deficiency (H00407)
* D-bifunctional protein deficiency (H02098)
